acetamide
Danio rerio, Comparative Toxicogenomics Database, MeSH C030686

Effects on cell and tissue processes:
- [prothioconazole affects regulation of carbohydrate metabolic process] which results in decreased abundance of acetamide, in Embryo, Nonmammalian (PMID 31574395)
